Pathway: AMP biosynthesis via de novo pathway
Organism: Lactobacillus johnsonii (strain CNCM I-12250 / La1 / NCC 533)

Class: Purine metabolism

Sub-pathway: AMP from IMP
Step 1 of 2: Adenylosuccinate synthetase, gene purA (LJ_0442), UniProt Q74KY3, EC 6.3.4.4
  IMP + L-aspartate + GTP = N(6)-(1,2-dicarboxyethyl)-AMP + GDP + phosphate + 2 H(+) [RHEA:15753]
  Cofactors: Mg(2+)
  Location: Cytoplasm
  Function: Plays an important role in the de novo pathway of purine nucleotide biosynthesis. Catalyzes the first committed step in the biosynthesis of AMP from IMP.
  Evidence for the pathway: by sequence model
